Ras signal transduction
Lymphatic Vessel Abnormalities Arising from Disorders of Ras Signal Transduction. Eva M. Sevick-Muraca, et al. Trends Cardiovasc Med. ;24(3):121-127. PMC3943571, Figure. 1

Ras signal transduction. Human diseases with LV abnormalities are indicated with blue text above the respective affected component in the Ras signaling pathway. NS, Noonan syndrome; CFCS, Cardiofaciocutaneous syndrome; CS, Costello syndrome; CM-AVM, Capillary malformation-arteriovenous malformation; CLOVES, Congenital lipomatous asymmetric overgrowth of the trunk with lymphatic, capillary, venous, and combined-type vascular malformations, epidermal nevi, and skeletal anomalies; KTWS, Klippel-Trenaunay-Weber syndrome; PS, Proteus syndrome. Red asterixes indicate those signaling molecules in the Ras pathway where mutation in mice also results in LV abnormalities. The pink dashed line between SPREDs and RasGAPs indicates a potential link between these signaling intermediates as regulators of the LV system in mice. See text and and for details.

Possible Homo sapiens genes, matched automatically to the figure's text: MTOR, KTWS, CS
